Derivatives of arachidonic acid (AA) produced in the endothelial cells (EC) in the vascular smooth muscle (VSM) cell relaxation
The machinery of healthy vasodilatation: an overview. Jana Pourová, et al. Pflugers Arch. 2025 Jun 6;477(9). PMC12420752, F6

The role of derivatives of arachidonic acid (AA) produced in the endothelial cells (EC) in the vascular smooth muscle (VSM) cell relaxation. The binding of an agonist to the G protein-coupled receptor of the Gq type (GqPCR) causes an increase in the cytosolic calcium concentration [Ca2+]c on the ECs which, in turn, activates phospholipase A2 (PLA2). By the action of PLA2, arachidonic acid (AA) is released from the membranes and afterwards metabolized by cyclooxygenases (COX-1 and COX-2), cytochrome P450 (CYP), and lipoxygenase (LOX). The COX yield prostaglandin H2 (PGH2) which can be further converted into prostaglandins PGI2 (prostacyclin), PGE2, and PGF2α. The CYP are membrane and heme-containing enzymes producing four epoxyeicosatrienoic acids (EETs) and hydroxyeicosatrienoic acids (HETEs). The 5-lipoxygenase (5-LOX) and 5-lipoxygenase activating protein (FLAP) metabolizes arachidonic acid into leukotrienes (LTs) and various hydroxyeicosatrienoic acids. The metabolites of one enzymatic pathway can have opposite effects on the vascular system. For instance, the COX product prostacyclin (PGI2) is vasodilatory, while thromboxane (TxA2), produced by the platelets, is vasoconstrictive. PGE2 is generally a vasodilatory prostanoid, but the substance also can, under certain conditions, act as vasoconstrictive. It is worthy to mention that the regulation of the blood flow by the metabolites of AA is based on the interplay among them, with the ratio between PGI2 and TxA2 being the most important. The PGI2 synthase is the most abundant prostanoid synthase expressed in ECs and, consequently, PGI2 is the main COX product formed in the endothelium. Endothelial production of PGI2 is stimulated by estrogens (e.g., 17β-estradiol). After being released from the endothelium, PGI2 stimulates its IP1 receptor on the VSM. This G protein-coupled receptor of the Gs type (GsPCR) activates adenylate cyclase (AC) with subsequent production of cAMP and protein kinase A (PKA) activation. EETs are formed by CYP epoxygenases 2 C8/9. EETs produce vasodilatation by activation of the G protein-coupled receptor of the Gq type/phospholipase C/inositol trisphosphate + diacylglycerol/protein kinase C (Gq type/PLC/IP3 + DAG/PKC) pathway on EC. This pathway involves the transient receptor potential cation channels (TRPC1, TRPC3, and TRPC6), which enable an influx of [Ca2+]c. Subsequent activation of the small-conductance and intermediate-conductance calcium-activated K+ channels (SKCa and IKCa, respectively) results in the decrease of membrane potential (becomes more negative), which is transferred to the VSM through the myoendothelial gap junctions (MEGJ) and via the activation of Na+/K+ ATPase and inward-rectifier K+ (Kir) channels. Another possible mechanism is the activation of the G protein-coupled receptor of the Gs type/adenylate cyclase/cyclic adenosine monophosphate/protein kinase A (GsPCR/AC/cAMP/PKA) pathway directly on the VSM with subsequent opening of the large conductance calcium-activated K+ channels (BKCa), voltage-gated K+ channels (Kv), and inward-rectifier (Kir) channels.Other abbreviations: ATP, adenosine triphosphate; cAMP, cyclic adenosine monophosphate; CO, carbon monoxide; EEGJ, gap junctions between adjacent endothelial cells; GTP, guanosine triphosphate; IP3R, inositol trisphosphate receptors; MEGJ, myoendothelial gap junctions; RyR, ryanodine receptors; SERCA, sarco/endoplasmic reticulum calcium ATPase; SR, sarcoplasmic reticulum
